PDIA3: innate immunity interactions
Curated in InnateDB. Organism: Homo sapiens.

PDIA3 interacts with IL7R (physical association). anti bait coimmunoprecipitation, CD4-positive helper T cell, PMID 20167604
SUZ12 interacts with PDIA3 (physical association). anti bait coimmunoprecipitation, epithelial cell, prostate gland, PMID 24457600; affinity chromatography technology, PMID 24457600